BHC complex
Homo sapiens, CORUM

The BHC complex mediates repression of neuron-specific genes.

Synonyms: BRAF-histone deacetylase complex, BRAF-HDAC complex
Functions: nucleus; DNA topological change; protein deacetylation; neuron differentiation; negative regulation of DNA-templated transcription; chromosome organization
Purification: affinity chromatography technology; anti bait coimmunoprecipitation; anti tag coimmunoprecipitation; chromatography technology
Reference: PMID 12032298

Subunits (6):
- KDM1A (lysine demethylase 1A): Lysine-specific histone demethylase 1A
- RCOR1 (REST corepressor 1): REST corepressor 1
- HDAC1 (histone deacetylase 1): Histone deacetylase 1
- PHF21A (PHD finger protein 21A): PHD finger protein 21A
- HMG20B (high mobility group 20B): SWI/SNF-related matrix-associated actin-dependent regulator of chromatin subfamily E member 1-related
- HDAC2 (histone deacetylase 2): Histone deacetylase 2
